schizandrol B
Homo sapiens, Comparative Toxicogenomics Database, MeSH C033585

Schizandrol B results in increased expression of mRNA:
- CYP3A4 (PMID 16267138)

Interactions in context:
- schizandrol B binds to and results in increased activity of NR1I2 protein (PMID 16267138)

Effects on cell and tissue processes:
- schizandrol B affects negative regulation of cell death, in Cell Line, Tumor (PMID 24211520)
